EC 4.1.3.24: malyl-CoA lyase

Other names: (3S)-3-carboxy-3-hydroxypropanoyl-CoA glyoxylate-lyase; L-malyl-CoA lyase; malyl-coenzyme A lyase
Class: Lyases (EC 4.-.-.-) > Carbon-carbon lyases (EC 4.1.-.-) > Oxo-acid-lyases (EC 4.1.3.-)
Reaction catalysed:
- (S)-malyl-CoA = glyoxylate + acetyl-CoA
- (2R,3S)-beta-methylmalyl-CoA = propanoyl-CoA + glyoxylate
Rhea reactions: (S)-malyl-CoA = glyoxylate + acetyl-CoA (RHEA:16629); (2R,3S)-beta-methylmalyl-CoA = propanoyl-CoA + glyoxylate (RHEA:38259)
Comments:
- The enzymes from Rhodobacter species catalyze a step in the ethylmalonyl-CoA pathway for acetate assimilation.
- The enzyme from halophilic bacteria participate in the methylaspartate cycle and catalyze the reaction in the direction of malyl-CoA formation.
- The enzyme from the bacterium Chloroflexus aurantiacus, which participates in the 3-hydroxypropanoate cycle for carbon assimilation, also has the activity of EC 4.1.3.25.
Cofactors recorded on its proteins: Mg(2+) (10), Mn(2+) (10), Co(2+) (1), Ca(2+) (1)

Swiss-Prot proteins (10 in 9 organisms):
- Cereibacter sphaeroides (strain ATCC 17023 / DSM 158 / JCM 6121 / CCUG 31486 / LMG 2827 / NBRC 12203 / NCIMB 8253 / ATH 2.4.1.) (Rhodobacter sphaeroides): mcl1 (Q3J5L6)
- Cereibacter sphaeroides (strain ATCC 17025 / ATH 2.4.3) (Rhodobacter sphaeroides): mcl1 (A4WVF5)
- Cereibacter sphaeroides (strain ATCC 17029 / ATH 2.4.9) (Rhodobacter sphaeroides): mcl1 (A3PGR7)
- Cereibacter sphaeroides (strain KD131 / KCTC 12085) (Rhodobacter sphaeroides): mcl1 (B9KLE8)
- Chloroflexus aurantiacus: mcl (S5N020)
- Chloroflexus aurantiacus (strain ATCC 29366 / DSM 635 / J-10-fl): mclA (A9WC35)
- Haloarcula marismortui (strain ATCC 43049 / DSM 3752 / JCM 8966 / VKM B-1809) (Halobacterium marismortui): aceB (Q5V0X0), citE1 (Q5V463)
- Rhodobacter capsulatus (Rhodopseudomonas capsulata): mcl1 (B6E2X2)
- Rhodobacter capsulatus (strain ATCC BAA-309 / NBRC 16581 / SB1003): mcl1 (D5AR83)
